Acridines
Mus musculus, Comparative Toxicogenomics Database, MeSH D000166

Effects on cell and tissue processes:
- Acridines analog affects cell cycle, in Lymphocytes, Cell Line, Tumor (PMID 16413635)
